Caption: Hypoxia and signaling mediators. Representation of the signaling pathways mediated by NF-kB and HIF under normoxic and hypoxic conditions. Under normoxic conditions, HIF-α is hydroxylated by PHD and FIH enzymes to promote its ubiquitination and proteasomal degradation. During hypoxia, stabilized HIF-α relocates to the nucleus where it forms a dimer with HIF-β, recruits coactivators, and initiates transcription of hypoxia-regulated genes. NF-kB is inactive in the cytoplasm owing to its association with IkB. Activation of this pathway is regulated by IKK, which mediates the phosphorylation and degradation of IkB, allowing NF-kB to translocate to the nucleus where it activates gene transcription. PHD has been proposed to inhibit IKK under normoxic conditions. CoAct, coactivators; FIH, factor-inhibiting HIF (asparagyl β-hydroxylase); HIF, hypoxia-inducible factor; IkB, inhibitory protein; IKK, IkB kinase; NFkB, nuclear factor-kappa B; PHD, prolyl hydroxylase; vHL, von Hippel Lindau tumor suppressor
Paper: Hypoxia and its implications in rheumatoid arthritis. Celia María Quiñonez-Flores, et al. J Biomed Sci. 2016;23(1):62. PMC4994473, F1
Pathway figure: Hypoxia and signaling mediators
